Regulated entity: NBN
Type: protein
Organism: Homo sapiens
Identifier: O60934
Protein name: Nibrin

Curated causal relations that act on it:
- H2AX (Histone H2AX) up-regulates NBN by binding.
  Evidence (PMID 15635255; Homo sapiens): Nbs1 physically interacts with ?-H2ax to form nuclear foci at dna damage sites. The inhibition of this interaction by introduction of anti-?-H2ax antibody into cells abolishes nbs1 foci formation in response to dna damage.
- MDC1 (Mediator of DNA damage checkpoint protein 1) up-regulates NBN by binding.
  Evidence (PMID 19230643; Homo sapiens): Mdc1 also undergoes phosphorylation by ck2 after dna damage to generate a phospho-motif on mdc1, which binds directly to nbs1.
- MRE11 (Double-strand break repair protein MRE11) up-regulates NBN by binding.
  Evidence (PMID 17713585; Homo sapiens): The mre11_rad50_nbs1 (mrn) complex is among the earliest respondents to dna double-strand breaks (dsbs). To organize the mrn complex, the mre11 exonuclease directly binds nbs1, dna, and rad50.
- RPA2 (Replication protein A 32 kDa subunit) up-regulates NBN by binding.
  Evidence (PMID 19586055; Homo sapiens): The response to replication stress requires the recruitment of rpa and the mre11-rad50-nbs1 (mrn) complex. We observe a direct interaction between rpa with both nbs1 and mre11. By utilizing rpa bound to ssdna, we demonstrate that substituting rpa with phosphorylated rpa or a phosphomimetic weakens the interaction with the mrn complex.
- ATM (Serine-protein kinase ATM) up-regulates NBN by phosphorylation at Ser397 (EQKFRMLsQDAPTVK), Ser343 (TTPGPSLsQGVSVDE), Ser278 (VDTGITNsQTLIPDC), Ser615 (VPESSKIsQENEIGK).
  Evidence (PMID 10839545; Homo sapiens): We have identified two residues of nbs1, ser 278 and ser 343 that are phosphorylated in vitro by atm and whose modification in vivo is essential for the cellular response to dna damage. This response includes s-phase checkpoint activation, formation of the nbs1/mrel1/rad50 nuclear foci and rescue of hypersensitivity to ionizing radiation.
  Evidence (PMID 10608806; Homo sapiens): In this report, we showed that atm phosphorylates a p95 peptide (ser-343) and a mre11 peptide (ser-264) in vitro, suggesting that atm may regulate the function of p95?Mre11? Rad50 repair complex in response to dna damage.
  Evidence (PMID 10802669; Homo sapiens): We show that atm physically interacts with and phosphorylates nibrin on serine 343 both in vivo and in vitro. Phosphorylation of this site appears to be functionally important because mutated nibrin (s343a) does not completely complement radiosensitivity in nbs cells.
  Evidence (PMID 10839544; Homo sapiens): We have identified two residues of nbs1, ser 278 and ser 343 that are phosphorylated in vitro by atm and whose modification in vivo is essential for the cellular response to dna damage. This response includes s-phase checkpoint activation, formation of the nbs1/mrel1/rad50 nuclear foci and rescue of hypersensitivity to ionizing radiation.
  Evidence (PMID 10839545; Homo sapiens): In vivo, nbs was phosphorylated on many serine residues, of which s343, s397 and s615 were phosphorylated by atm in vitro. Reconstituting nbs cells with a mutant form of nbs that cannot be phosphorylated at selected, atm-dependent serine residues led to a specific reduction in clonogenic survival after gamma-radiation.
- ATR (Serine/threonine-protein kinase ATR) up-regulates NBN by phosphorylation at Ser343 (TTPGPSLsQGVSVDE).
  Evidence (PMID 17526493; Homo sapiens): We demonstrate that mrn and atr/atr-interacting protein (trip) interact with each other, and the forkhead-associated/breast cancer c-terminal domains (fha/brct) of nbs1 play a significant role in mediating this interaction. Mutations in the fha/brct domains do not prevent atr activation but specifically impair atr-mediated nbs1 phosphorylation at ser-343, which results in a defect in the s-phase checkpoint.
- CDK2 (Cyclin-dependent kinase 2) up-regulates the activity of NBN by phosphorylation at Ser432 (RIPNYQLsPTKLPSI).
  Evidence (PMID 22927831; Homo sapiens): Nbs1 is phosphorylated by Cdk2 on Ser432 in human whole-cell extracts.
- TCOF1 (Treacle protein) up-regulates the activity of NBN by relocalization.
  Evidence (PMID 25064736; Homo sapiens): We further identify TCOF1 (also known as Treacle), a nucleolar factor implicated in ribosome biogenesis and mutated in Treacher Collins syndrome, as an interaction partner of NBS1, and demonstrate that NBS1 translocation and accumulation in the nucleoli is Treacle dependent.